# MtlR regulon

Organism: Staphylococcus capitis SK14
Source: RegPrecise 3
Regulator type: Transcription factor
Regulation mode: activator
Size: 4 genes in 1 operons
Method: comparative genomics reconstruction; positions are relative to the first gene's start codon

Regulated operons:
Operon mtlF-mtlR-mtlA-mtlD
  Site: TTGTCACAAATATCATGACAA at -108 (score 6.2)
  mtlF (STACA0001_0858): mannitol specific PTS system, IIBC component
  mtlR (STACA0001_0859): transcriptional activator of mannitol operon, BglG family
  mtlA (STACA0001_0860): mannitol specific PTS system, IIA component
  mtlD (STACA0001_0861): mannitol-1-phosphate 5-dehydrogenase

Biological process: Mannitol utilization
Effector: MtlA, mannitol-specific enzyme IICB PTS component; HPr, phosphocarrier protein
Regulator family: BglG
Regulator locus tag: STACA0001_0859
Regulog: MtlR - Staphylococcaceae
